Organism: Mus musculus
Source: PhosphoSitePlus kinase-substrate dataset
Notation: residue and position, then seven residues on each side, with modifiable residues in lower case

Substrates (3):
- Cldn5 (claudin 5): T207 YSAPRRPtANGDyDk (in vivo and in vitro, human kinase)
- Ocln (occludin): S507 KQLKSKLsHIKRMVG in Occludin_ELL (in vivo and in vitro, human kinase); T382 tPSKRAPtKGKAGKG (in vivo and in vitro, human kinase)
- Rho (rhodopsin): S338 DDAsATAsKtEtsQV (in vivo and in vitro); S334 PLGDDDAsATAsKtE (in vivo)

Kinase: Grk1 (G protein-coupled receptor kinase 1)
